SNA3 (SGD:S000003687)
GO-CAM causal activity model. Organism: Saccharomyces cerevisiae S288C.

Annotated activities:
- SNA3 acts in endosome transport via multivesicular body sorting pathway [PMID 22212814]
- SNA3 acts in protein catabolic process [PMID 19944104]
- SNA3 has ubiquitin protein ligase binding [PMID 17332499]
- SNA3 has ubiquitin protein ligase binding; input RSP5 [PMID 17182849]
Other statements:
- SNA3 (located in fungal-type vacuole lumen) [PMID 17182850]
- SNA3 (located in fungal-type vacuole) [PMID 22761830]
- SNA3 (located in membrane) [PMID 11566881]